Pathway figure: The biosynthetic pathway to ossamycin, a macrocyclic polyketide bearing a spiroacetal moiety
Paper: The biosynthetic pathway to ossamycin, a macrocyclic polyketide bearing a spiroacetal moiety. Oksana Bilyk, et al. PLoS One. 2019;14(4):e0215958. PMC6490886, Fig 3

Caption: . Biosynthesis of the L-ossamine.
